Relations of Homo sapiens GLTPP1 in Comparative Toxicogenomics Database, through Pathway Commons

GLTPP1 is affected by valproic acid [PMID 19101580].